Relations of Homo sapiens KPNA2 in Comparative Toxicogenomics Database, through Pathway Commons
This database curates links between chemicals and genes. Its gene-to-gene pairs are inferred by rule, often only because both genes are linked to the same chemical, so the cited papers may not show a direct effect.

KPNA2 has its expression controlled by AHR; FGF2 [PMID 37664457]; NAT10 [PMID 35877022]; TP53 [PMID 15016801].
KPNA2 has its state changed by ABCC1 [PMID 12018890, 19080345, 23052202]; AQP9 [PMID 15336539, 16968895, 19080345, 19100828, 23563754, 25953102]; CSF3 [PMID 19080345, 22940758]; OGA; SLC2A1 [PMID 17064664, 19080345].
KPNA2 is affected by (+)-catechin [PMID 24763279]; 1-chloro-2,4-dinitrobenzene; 17beta-estradiol [PMID 16474171, 16514628, 25210133, 27026707]; 2,2',4,4'-Tetrabromodiphenyl ether [PMID 31675489]; 2,4,6-tribromophenol [PMID 31675489]; 2,4-dibromophenyl 2,4,6-tribromophenyl ether [PMID 31675489]; 2-methylcholine [PMID 21179406]; 5-aza-2'-deoxycytidine [PMID 23300844]; 5-fluorouracil [PMID 17374387]; Arsenic [PMID 18414638]; Arsenic Trioxide [PMID 19080345]; CD437 [PMID 12958071]; Dasatinib [PMID 20579391]; FR900359 [PMID 37730182]; N(alpha)-methyl-L-tryptophan [PMID 31054353]; Resveratrol [PMID 15767336, 18089832]; Vincristine [PMID 23649840]; afimoxifene [PMID 16514628]; aflatoxin B1 [PMID 20106945]; all-trans-retinoic acid [PMID 18614847, 33167477]; atorvastatin [PMID 34696514]; benzo[a]pyrene [PMID 27901495]; benzo[a]pyrene diol epoxide I [PMID 20382639, 34454013]; bis(2-chloroethyl) sulfide [PMID 25102026]; bisphenol A [PMID 16474171, 25181051, 29275510, 31601247, 31675489, 32145629 and 1 more].
KPNA2 is affected by bortezomib [PMID 20977926]; caffeine [PMID 35688186]; calcitriol [PMID 16847355, 18614847, 21592394]; cisplatin [PMID 21858171, 23300844, 27594783]; cobalt dichloride [PMID 19376846]; copper(II) sulfate [PMID 19549813]; cyclosporin A [PMID 20106945]; cytarabine [PMID 17374387]; diallyl trisulfide [PMID 34995734]; dioxygen [PMID 27103661]; enzyme inhibitor [PMID 23301498]; fulvestrant [PMID 16514628, 31601247]; genistein [PMID 16474171]; hydrogen peroxide [PMID 21179406, 34696514]; hydroxyurea [PMID 17374387]; iron dichloride [PMID 35984750]; ivermectin [PMID 32959892, 34696514]; lead(0) [PMID 28903495]; leflunomide [PMID 24136188, 28988120]; lycopene [PMID 16886892]; methyl methanesulfonate [PMID 23649840, 26011545]; nickel atom [PMID 25583101]; palbociclib [PMID 22869556]; perfluorononanoic acid [PMID 32588087]; perfluorooctanoic acid [PMID 36326898].
KPNA2 is affected by piroxicam [PMID 21858171]; polychlorobiphenyl [PMID 16474171]; raloxifene hydrochloride [PMID 16514628]; ribonucleotide; silicon dioxide [PMID 25351596]; sodium arsenite [PMID 29361514, 34032870]; sunitinib [PMID 31533062]; testosterone [PMID 21592394]; tunicamycin [PMID 22378314, 29453283].
KPNA2 is in a complex with GATA3.